Regulon: SiaR regulon
Species: Vibrio salmonicida LFI1238
Database: RegPrecise 3
Biological process: Sialic acid utilization
Effector: Glucosamine-6-phosphate
Regulator family: RpiR
Regulator locus tag: VSAL_I0898
Regulog: SiaR - Vibrionales
Regulator type: Transcription factor
Regulation mode: repressor
Size: 2 genes in 2 operons
Method: comparative genomics reconstruction; positions are relative to the first gene's start codon

Regulated operons:
- siaR. Site: CACGGAGTTACACTTCACA at -80 (score 4.4). Genes: siaR (VSAL_I0898): Sialic acid utilization regulator, RpiR family.
- nanA. Sites: AATGAAACTTTACTCCATA at -90 (score 5); AATGAAGAATGACTTCAAA at -41 (score 4.7). Genes: nanA (VSAL_I0899): N-acetylneuraminate lyase (EC 4.1.3.3).
